Paper: PMC4539064
Pathway figure: Besides Dickinson’s first allenamide synthesis (), Bogentoft reported another earlier example of allenamide synthesis ()
